2-methylcitrate cycle II

Organisms with evidence: Escherichia coli str. K-12 substr. MG1655, Cupriavidus necator, Salmonella enterica subsp. enterica serovar Typhimurium, Shewanella oneidensis
Source: MetaCyc
The source copy stores no step order; order and directions below are inferred from shared metabolites.

Identifier: PWY-5747
Pathway class: 2-Methylcitrate Cycle
Expected taxonomic range: Bacteria
Key reactions: 2-methylcitrate dehydratase

Reaction steps:
1. coenzyme A + propanoate + ATP => propanoyl-CoA + diphosphate + AMP (EC 6.2.1.17; PROPIONATE--COA-LIGASE-RXN)
   enzyme: propionyl-CoA synthetase [Escherichia coli], encoded by prpE (b0335); located in cytosol
   enzyme: propanoate:CoA ligase (AMP-forming) [Escherichia coli], encoded by acs (b4069); cofactors: Mg2+; located in cytosol
   enzyme: propanoate:CoA ligase (AMP-forming) [Cupriavidus necator], encoded by acsA (H16_A2525)
   enzyme: propionate-CoA ligase [Salmonella enterica], encoded by prpE (STM0371); activated by Mg2+ (allosteric); inhibited by adenosine 5'-propyl phosphate
2. propanoyl-CoA + H2O + oxaloacetate <=> (2S,3S)-2-methylcitrate + coenzyme A + H+ (EC 2.3.3.5; 2-METHYLCITRATE-SYNTHASE-RXN)
   enzyme: 2-methylcitrate synthase [Salmonella enterica], encoded by prpC (STM0369)
   enzyme: 2-methylcitrate synthase [Escherichia coli], encoded by prpC (b0333); located in cytosol
   enzyme: 2-methylcitrate synthase [Cupriavidus necator], encoded by prpC (Q46YU2)
3. (2S,3S)-2-methylcitrate => H2O + 2-methyl-trans-aconitate (EC 4.2.1.117; RXN-8979)
   enzyme: 2-methylcitrate dehydratase, gene not recorded; cofactors: an iron-sulfur cluster
   enzyme: 2-methylcitrate dehydratase [Shewanella oneidensis], encoded by acnD
4. 2-methyl-trans-aconitate => cis-2-methylaconitate (RXN-8977)
   enzyme: aconitate isomerase, gene not recorded (protein aconitate isomerase subunit)
   enzyme: 2-methylaconitate isomerase [Shewanella oneidensis], encoded by prpF
5. cis-2-methylaconitate + H2O <=> (2R,3S)-2-methylisocitrate (EC 4.2.1.99; 4.2.1.99-RXN)
   enzyme: cis-2-methylaconitate hydratase [Salmonella enterica], encoded by acnA (STM1712)
   enzyme: a2-methylaconitate hydratase [Salmonella enterica], encoded by acnB (STM0158)
   enzyme: (2R,3S)-2-methylisocitrate hydro-lyase [Escherichia coli], encoded by acnB (b0118); cofactors: a [4Fe-4S] iron-sulfur cluster; located in cytosol
6. (2R,3S)-2-methylisocitrate <=> succinate + pyruvate (EC 4.1.3.30; METHYLISOCITRATE-LYASE-RXN)
   enzyme: 2-methylisocitrate lyase [Salmonella enterica], encoded by prpB (STM0368); activated by Mg2+ (allosteric)
   enzyme: 2-methylcitrate lyase [Cupriavidus necator], encoded by prpB (Q0KAG5)
   enzyme: 2-methylisocitrate lyase [Escherichia coli], encoded by prpB (b0331); cofactors: Mg2+; inhibited by 3-bromopyruvate, Ca2+; located in cytosol

Genes (9): prpE, acs, acsA, prpC, acnD, prpF, acnA, acnB, prpB
